# (+)-trans-Pulegol
KEGG compound C02484

Properties
* Formula: C10H18O
* Exact mass: 154.1358
* Mol weight: 154.25

Cross-references
* PubChem: 5497
* ChEBI: 61
